EC 2.4.1.5: dextransucrase (BRENDA) (part 1 of 9)
Reaction: Sucrose + [(1->6)-alpha-D-glucosyl]n = D-fructose + [(1->6)-alpha-D-glucosyl]n+1
Class: Transferases > Glycosyltransferases > Hexosyltransferases
Synonyms: B-512F dextransucrase, B-512FMC dextransucrase, Cab3, CEP, DexT, dextran-sucrase, DS, DSase, DSR, Dsr S protein, DSR-F, DSR-S, DSRB742, DSRBCB4, DSRC39-2, DsrE563, DsrP, DSRS, DSRWC, DsrX, FT045B dextransucrase, glucansucrase, glucosyltransferase, glucosyltransferase, sucrose-1,6-alpha-glucan, glycosyltransferase R, Gtf, GTFR, More, SGE, sucrose 6-glucosyltransferase, sucrose:1, 6-alpha-D-glucan 6-alpha-glucosyltransferase, sucrose:1,6-alpha-D-glucan-6-alpha-D-glucosyltransferase, Wc392-rDSR, WcCab3-DSR
KEGG pathways: Starch and sucrose metabolism

Protein in Leuconostoc mesenteroides: studied in [Richard 2003, Alcalde 1998, Argueello-Morales 2005, Chagas 2007, Bertrand 2006, de Segura 2006, Naessens 2005, Nigam 2006, Contiero 2006, Erhardt 2008a, Kim 2008, Moulis 2008, Purama 2008a, Purama 2008b, Seto 2008, Suwannarangsee 2007, Majumder 2007, Ul Qader 2007, Iliev 2008, Lee 2008, Kim 2009a, Robyt 2008, Nam 2009, Honorato 2009, Qader 2008]; studied in [Zhang 2009b, Purama 2010, Nihira 2011, Diez-Municio 2012, Zhang 2013, Florez Guzman 2018, Son 2020, Nam 2017a, Nam 2017b, Lan 2020]; Birmingham strain [Bailey 1957]; Sikhae [Rhee 1991]; B-512FM [Tanriseven 1992]; NRRl B-512(F) [Miller 1986a, Miller 1986b, Miller 1986c, Michiels 1991, Kaboli 1980, Kobayashi 1980, Kobayashi 1986b, Monchois 1997, Goyal 1998]; O52224 [Neubauer 2003]; NRRL B-1416 [Kobayashi 1986a]; NRRL B-1299 [Kobayashi 1976, Kobayashi 1975]; IAM 1046 [Suzuki 1975]; B-1375; NRRL B-1416 [Yokoyama 1985]; mutants constitutive for glucansucrase [Kim 1996]; B-742CB [Park 2001, Yoon 2004, Ryu 2004]; IBT-PQ [Chellapandian 1998]; B-512FMC [Kitaoka 1999]; NRRL B-512F [Gomez de Segura 2004, Richard 2005, Goulas 2004, Funane 2005, Berensmeier 2004, Moulis 2006a, Purama 2005, Moulis 2006b, Goyal 2007]; B-512FMCM [Kim 2003]; dsrE (Q8G9Q2) (NRRL B-1299) [Fabre 2005]; dsrC (Q9L466) (recombinant) [Kang 2003]; dsr S (Q9L3Z9) (fragment) [Malten 2005, Wang 2006]; gene DSRB742 [Nam 2008]; dexYG (Q2I2N5) (gene dexYG) [Zhang 2008]; genes HJ-S7 and HJ-S13 [Eom 2007]; gene dsrX [Yalin 2008]; gene dsrBCB4 [Kang 2008]; strains IBT-PQ and NRRL B-1299, gene dsrP [Olvera 2007]; gene dexYG [Zhang 2009a]; O52224 (gene dsrBCB4) [Kim 2009b]; BF563 [Seo 2009]; strains NRRL B-640 and NRRL B-512F [Purama 2009]; dsrBCB4 (D2CFL0) (gene dsrBCB4) [Ryu 2010]; a constitutive mutant of Leuconostoc mesenteroides B-512FMC; a constitutive mutant of Leuconostoc mesenteroides FT045B [Vettori 2012]; isolated from fermented cabbage [Siddiqui 2013]; dsrE563 (G8XR50) (constitutive gene dsrE563) [Kang 2013]; dsr S (Q9L3Z9) (gene dsrS) [Irague 2013]; dsrF (B2MUU6), P85080, dsrF (P85089) (dsrF (B2MUU6): isozyme DS-I; isozyme DS-I; P85080: isozyme DS-III; isozyme DS-III; dsrF (P85089): isozyme DS-II; isozyme DS-II) [Ghai 2015]; dexYG (Q2I2N5) [Wang 2017, Li 2017]
Reaction and mechanism in Leuconostoc mesenteroides: sucrose + [(1->6)-alpha-D-glucosyl]n = D-fructose + [(1->6)-alpha-D-glucosyl]n+1 (involvement of the three conserved amino acids (Asp551, Glu589, and Asp662) in the organic reaction enzyme mechanism for the biosynthesis of dextran at the active site of dextransucrase by the insertion mechanism addition of D-glucose to the reducing-end of a growing dextran chain) [Robyt 2008]; sucrose + [(1->6)-alpha-D-glucosyl]n = D-fructose + [(1->6)-alpha-D-glucosyl]n+1 (catalytic reaction mechanism for dextran elongation, overview) [Nihira 2011]
Natural substrates and products in Leuconostoc mesenteroides: induced by growth on sucrose [Naessens 2005]; sucrose + dextran -> D-fructose + ? (glucose transfer, a step in production of isomaltose, overview) [Erhardt 2008a]; sucrose + [(1,6)-alpha-D-glucosyl]n -> D-fructose + [(1,6)-alpha-D-glucosyl]n+1 (a highly processive mechanism of dextran biosynthesis, overview) [Robyt 2008]; sucrose + [(1->6)-alpha-D-glucosyl]n -> D-fructose + [(1->6)-alpha-D-glucosyl]n+1 (product: the structure of the commercial B-512F dextran synthesized by strain B-512F dextran sucrase is composed of D-glucose residues, containing 95% alpha-(1,6) linkages in the main chains and 5% alpha-(1,3) branch linkages) [Vettori 2012]; sucrose + [(1->6)-alpha-D-glucosyl]n -> D-fructose + [(1->6)-alpha-D-glucosyl]n+1 (product: the structure of the dextran synthesized by strain FT045B dextran sucrase is composed of D-glucose residues, containing 97.9% alpha-(1,6) linkages in the main chains and 2.1% alpha-(1,3) branch linkages) [Vettori 2012]; sucrose + [(1->6)-alpha-D-glucosyl]n -> D-fructose + [(1->6)-alpha-D-glucosyl]n+1 [Nihira 2011, Kang 2013, Diez-Municio 2012, Zhang 2013, Irague 2013, Ghai 2015]
Substrates and products in Leuconostoc mesenteroides: sucrose + alpha-butylglucopyranoside -> alpha-D-glucopyranosyl-(1,6)-O-butyl-alpha-D-glucopyranoside + alpha-D-glucopyranosyl-(1,6)-alpha-D-glucopyranosyl-(1,6)-O-butyl-alpha-D-glucopyranoside [Richard 2003]; sucrose + (1,6-alpha-D-glucosyl)n -> D-fructose + (1,6-alpha-D-glucosyl)n+1 [Bailey 1957, Rhee 1991, Tanriseven 1992, Miller 1986a, Neubauer 2003, Miller 1986b, Miller 1986c, Kobayashi 1986a, Michiels 1991, Kaboli 1980, Kobayashi 1980, Kobayashi 1976, Suzuki 1975, Kobayashi 1986b, Kobayashi 1975, Yokoyama 1985, Kim 1996, Alcalde 1998, Park 2001, Chellapandian 1998, Monchois 1997, Goyal 1998, Argueello-Morales 2005, Naessens 2005, Majumder 2007]; alpha-D-glucopyranosyl fluoride + ? -> ? [Michiels 1991]; the enzyme possesses enhanced levels of sucrose hydrolyzing activity [Kobayashi 1980]; a lysine residue is present at the active site and is essential for the activity [Goyal 1998]; the enzyme also catalyzes hydrolysis of D-glucose from the non-reducing ends of dextran chains and transfer of D-glucose from the non-reducing ends of dextran chains to maltose with low efficiency [Kitaoka 1999]; sucrose + (1,6-alpha-D-glucosyl)n <=> D-fructose + (1,6-alpha-D-glucosyl)n+1 (high amounts of enzyme catalyze the hydrolysis of the D-glucose residues from the ends of the dextran chains, giving a decrease in the amount of dextran) [Kitaoka 1999]; sucrose + (1,6-alpha-D-glucosyl)n -> D-fructose + (1,6-alpha-D-glucosyl)n+1 (with increasing concentrations of sucrose, from 0.1 to 4.0 M, the amount of high-molecular weight dextran decreases with a concomitant increase in low-molecular weight dextran. At 0.1 M sucrose, pH 5.5, and 28°C, 99.8% of the dextran had a MW of more than 1000000 Da and at 4.0 M sucrose, 69.9% have a MW below 100000 Da and 30.1% have a MW of more than 1000000 Da, giving a bimodal distribution. The degree of branching increased from 5% for 0.1 M sucrose to 16.6% for 4.0 M sucrose. The temperature has very little effect on the size of the dextran, which is above 1000000 Da, but it has a significant effect on the degree of branching, which is 4.8% at 4 °C and increases to 14.7% at 45°C. Both the molecular weight and the degree of branching are not significantly affected by different pH values between 4.5 and 6.0) [Kim 2003]; sucrose + 1,5-anhydro-D-fructose -> alpha-D-glucopyranosyl-(1,6)-1,5-anhydro-D-fructose + alpha-D-glucopyranosyl-(1,6)-alpha-D-glucopyranosyl-(1,6)-O-1,5-anhydro-D-fructose + alpha-D-glucopyranosyl-(1,6)-alpha-D-glucopyranosyl-(1,6)-alpha-D-glucopyranosyl-(1,6)-O-1,5-anhydro-D-fructose (the amount of 1,5-anhydro-D-fructo-glucooligosaccharides produced and the average DP increases by using a high sucrose/1,5-anhydro-D-fructose molar ratio and high total sugar concentration) [Richard 2005]
Substrates and products in Leuconostoc mesenteroides: sucrose + (1,6-alpha-D-glucosyl)n -> D-fructose + (1,6-alpha-D-glucosyl)n+1 (native enzyme produces mainly 6-linked glucopyranosylresidues, while Escherichia coli recombinant enzyme produces a glucan consisting of 70% 6-linked glucopyranosyl residues and 15% 3,6-glucopyranosyl residues. Mutant enzyme T350K and S455K produce a glucan with 85% 6-linked glucopyranosyl residues. The mutant T350K/S455K produces adhesive, water-insoluble glucan with 77% 6-linked glucopyranosyl residues, 8% 3,6-linked glucopyranosyl residues and 4% 2,6-linked glucopyranosyl residues) [Funane 2005]; the enzyme catalyzes the formation of both alpha-1,6 and alpha1,2-glycosidic linkages. The catalytic domain CD1 is specific for the synthesis of alpha-1,6 glucosidic bonds and CD2 only catalyzes the formation of alpha-1,2 linkage [Fabre 2005]; luteolin + sucrose -> luteolin-3'-O-alpha-D-glucopyranoside + luteolin-4'-O-alpha-D-glucopyranoside (44% conversion; product: luteolin-3'-O-alpha-D-glucopyranoside is the major product) [Bertrand 2006]; myricetin + sucrose -> ? (49% conversion) [Bertrand 2006]; sucrose + (1,6-alpha-D-glucosyl)n -> D-fructose + (1,6-alpha-D-glucosyl)n+1 (dextransucrase preferentially produces an isomaltooligosaccharide series, whose concentration is always low because of the high ability of these products to be elongated and form high molecular weight dextran. In dextransucrase, the A repeats define anchoring zones for the growing chains, favoring their elongation. Based on these results, a semi-processive mechanism involving only one active site and an elongation by the non-reducing end is proposed) [Moulis 2006b]; sucrose + alpha-D-glucopyranoside -> ? (three homologous series (S1S3) of methyl alpha-D-glucooligosaccharides. Series S2 and S3 are characterized by the presence of alpha(1,2) linkages, in combination with alpha(1,6) bonds. Two parameters, sucrose to acceptor concentration ratio (S/A) and the total sugar concentration (TSC) determine the yield of methyl alpha-D-glucooligosaccharides. The maximum concentration achieved of the first acceptor product, methyl alpha-D-isomaltoside, is 65 mM using a S/A 1:4 and a TSC of 336 g/l. When increasing temperature, a shift of selectivity towards compounds containing alpha(1,2) bonds is observed. The formation of leucrose as a side process reaches values of 32 g/l at high sucrose concentrations) [de Segura 2006]; sucrose + dextran -> D-fructose + ? (glucose transfer) [Erhardt 2008a]
Substrates and products in Leuconostoc mesenteroides: synthesis of a series of cellobio-oligosaccharides from cellobiose by dextransucrase performed transglycosylation, method optimization, overview [Kim 2008]; sucrose + gentobiose -> ? (glucose transfer from donor sucrose to acceptors releasing D-fructose, acceptor specificity of wild-type and mutant enzymes, overview) [Nam 2008]; sucrose + maltose -> ? (glucose transfer from donor sucrose to acceptors releasing D-fructose, acceptor specificity of wild-type and mutant enzymes, overview) [Nam 2008]; sucrose + salicin -> ? (glucose transfer from donor sucrose to acceptors releasing D-fructose, acceptor specificity of wild-type and mutant enzymes, overview) [Nam 2008]; glucose transfer from sucrose to dextran of about 68 kDa by the recombinant enzyme expressed in Escherichia coli [Zhang 2008]; keta-sucrose, produced by pyranose 2-oxidase, is polymerized to keto-dextran by the dextrasucrase [Seto 2008]; sucrose + dextran -> ? (glucose transfer reaction, determination of the dextransucrase minimal motif involved in dextran binding, strong interaction with dextran is localized between amino acids N1397 and A1527 of the C-terminal domain, GBD-7, and consists of six YG repeats, overview. The motif containing enzyme shows very high affinity for isomaltohexaose and longer dextrans and is involved in polymer formation, overview) [Suwannarangsee 2007]; sucrose + isomaltohexaose -> ? (glucose transfer reaction, determination of the dextransucrase minimal motif involved in dextran binding, strong interaction with dextran is localized between amino acids N1397 and A1527 of the C-terminal domain, GBD-7, and consists of six YG repeats, overview. The motif containing enzyme shows very high affinity for isomaltohexaose and longer dextrans and is involved in polymer formation, overview) [Suwannarangsee 2007]; glucose transfer from sucrose to dextrans leading to polymerization with release of D-fructose, the enzyme contains an active site His residue as well as an essential lysine residue [Majumder 2007]; glucose transfer from sucrose, synthesis of panose [Eom 2007]; wild-type and mutant enzymes from strain Lm M286 produce a resistant glucan, based on endo-dextranase and amyloglucosidase hydrolysis. The extracellular enzymes from strain Lm M286 catalyse acceptor reactions and transfer the glucose unit from sucrose to maltose to produce glucooligosaccharides , synthesisis of a dextran-type polysaccharide, overview [Iliev 2008]; the dextransucrase DSRBCB4 synthesizes only alpha-1,6-linked dextran, the recombinantly expressed DSRBCB4 synthesizes oligosaccharides in the presence of maltose or isomaltose as an acceptor, the products including alpha-1,6-linked glucosyl residues in addition to the maltosyl or isomaltosyl residue, conserved amino acid residues in the catalytic core, D530, E568, and D641, that are critical for enzyme activity, NMR product analysis, overview [Kang 2008]
Substrates and products in Leuconostoc mesenteroides: the enzyme synthesizes isomaltooligosaccharide, a promising dietary component with prebiotic effect, the long-chain IMOs are preferred to short chain ones owing to the longer persistence in the colon, optimization of synthesis of long-chain IMOs, overview [Lee 2008]; activity assay by measurement of release of reducing sugar from sucrose by the 3,5-dinitrosalicylic acid method [Olvera 2007]; no activity with 2-propanol, MALDI-TOF-mass spectrometry and NMR, structures and HMBC correlations, product analysis [Kim 2009a]; sucrose + 3-methyl-1-butanol -> D-fructose + 3-methylbutyl alpha-D-glucoside [Kim 2009a]; sucrose + ethanol -> D-fructose + ethyl alpha-D-glucoside [Kim 2009a]; sucrose + methanol -> D-fructose + methyl alpha-D-glucoside [Kim 2009a]; sucrose + n-propanol -> D-fructose + propyl alpha-D-glucoside [Kim 2009a]; sucrose + tert-butanol -> D-fructose + tert-butyl alpha-D-glucoside [Kim 2009a]; sucrose + isomaltose -> D-fructose + isomaltotriose [Robyt 2008]; sucrose + [(1,6)-alpha-D-glucosyl]n -> D-fructose + [(1,6)-alpha-D-glucosyl]n+1 (the enzyme performs dextran synthesis from sucrose, but D-glucose and sucrose are no initiator primers. Both D-glucose and dextran are covalently attached to B-512FMC dextransucrase at the active site during polymerization. The D-glucose moieties of sucrose are added to the reducing ends of the covalently linked growing dextran chains. Asp551, Glu589, and Asp 622 at the active sites of glucansucrases participate in the polymerization of dextran and related glucans from a single active site by the addition of the D-glucose moiety of sucrose to the reducing ends of the covalently linked glucan chains in a two catalytic-site, insertion mechanism overview. In the early stages of the reaction the products are D-glucose, D-fructose, leucrose, and isomaltodextrins in low, exponentially decreasing amounts from DP 2-5, with minuscule amounts of DP 6-12, but exponentially decreasing amounts of isomaltodextrins, down to minuscule amounts of DP 20-25, overview) [Robyt 2008]; engineered recombinant mutant enzyme DXSR, a fusion of dextransucrase and dextranase, produces linear isomalto-oligosaccharides with DP2-DP10 using sucrose as a sole substrate. DXSR gives 30fold higher production of isomalto-oligosaccharides than that of an equal activity mixture of the two enzymes such as dextranase and dextransucrase; products: (not stated) [Kim 2009b]; 1'-beta-D-fructofuranosyl alpha-acarbose -> D-fructose + acarbose [Nam 2009]

References:
[Richard 2003] Richard, G.; Morel, S.; Willemot, R.M.; Monsan, P.; Remaud-Simeon, M. Glucosylation of alpha-butyl- and alpha-octyl-D-glucopyranosides by dextransucrase and alternansucrase from Leuconostoc mesenteroides (2003), Carbohydr. Res., 338, 855-864.
[Bailey 1957] Bailey, R.W.; Barker, S.A.; Bourne, E.J.; Stacey, M. Immunopolysaccharides. Part VI. The isolation and properties of the dextransucrase of Betacoccus arabinosaceous (1957), J. Chem. Soc., 1957, 3530-3536.
[Rhee 1991] Rhee, S.H.; Lee, C.H. Properties of dextransucrase from Leuconostoc mesenteroides (1991), J. Microbiol. Biotechnol., 1, 176-181.
[Tanriseven 1992] Tanriseven, A.; Robyt, J.F. Inhibition of dextran synthesis by acceptor reactions of dextransucrase, and the demonstration of a separate acceptor (1992), Carbohydr. Res., 225, 321-329.
[Miller 1986a] Miller, A.W.; Eklund, S.H.; Robyt, J.F. Milligram to gram scale purification and characterization of dextransucrase from Leuconostoc mesenteroides NRRL B-512F (1986), Carbohydr. Res., 147, 119-133.
[Neubauer 2003] Neubauer, H.; Bauche, A.; Mollet, B. Molecular characterization and expression analysis of the dextransucrase DsrD of Leuconostoc mesenteroides Lcc4 in homologous and heterologous Lactococcus lactis cultures (2003), Microbiology, 149, 973-982.
[Miller 1986b] Miller, A.W.; Robyt, J.F. Activation and inhibition of dextransucrase by calcium (1986), Biochim. Biophys. Acta, 880, 32-39.
[Miller 1986c] Miller, A.W.; Robyt, J.F. Inhibition of dextransucrase by Zn2+, Ni2+, Co2+, and Tris(hydroxymethyl)aminomethane (Tris) (1986), Arch. Biochem. Biophys., 248, 579-586.
[Kobayashi 1986a] Kobayashi, M.; Yokoyama, I.; Matsuda, K. Substrate binding sites of Leuconostoc dextransucrase evaluated by inhibition kinetics (1986), Agric. Biol. Chem., 50, 2585-2590.
[Michiels 1991] Michiels, A.G.; Wang, A.Y.; Clark, D.S.; Blanch, H.W. Inhibition of dextransucrase by alpha-D-glucose derivatives (1991), Appl. Biochem. Biotechnol., 31, 237-246.
[Kaboli 1980] Kaboli, H.; Reilly, P.J. Immobilization and properties of Leuconostoc mesenteroides dextransucrase (1980), Biotechnol. Bioeng., 22, 1055-1069.
[Kobayashi 1980] Kobayashi, M.; Matsuda, K. Characterization of the multiple forms and main component of dextransucrase from Leuconostoc mesenteroides NRRL B-512F (1980), Biochim. Biophys. Acta, 614, 46-62.
[Kobayashi 1976] Kobayashi, M.; Matsuda, K. Purification and properties of the extracellular dextransucrase from Leuconostoc mesenteroides NRRL B-1299 (1976), J. Biochem., 79, 1301-1308.
[Suzuki 1975] Suzuki, D.; Kobayashi, T. Purification of dextransucrase and branching factor in dextran synthesis (1975), Agric. Biol. Chem., 39, 557-558.
[Kobayashi 1986b] Kobayashi, M.; Mihara, K.; Matsuda, K. Dextransucrase from Leuconostoc mesenteroides NRRL B-512F: Characterization of the enzyme bound to Sephadex gel (1986), Agric. Biol. Chem., 50, 551-556.
[Kobayashi 1975] Kobayashi, M.; Matsuda, K. Purification and characterization of two activities of the intracellular dextransucrase from Leuconostoc mesenteroides NRRL B-1299 (1975), Biochim. Biophys. Acta, 397, 69-79.
[Yokoyama 1985] Yokoyama, I.; Kobayashi, M.; Matsuda, K. Purification of the dimeric form of dextransucrase from Leuconostoc mesenteroides strains NRRL B-146 and B-1375 (1985), Agric. Biol. Chem., 49, 1385-1391.
[Kim 1996] Kim, D.; Robyt, J.F. Properties and uses of dextransucrases elaborated by a new class of Leuconostoc mesenteroides mutants (1996), Prog. Biotechnol., 12, 125-144.
[Alcalde 1998] Alcalde, M.; Plou, F.J.; Martin, M.T.; Remaud, M.; Monsan, P.; Ballesteros, A. Stability in the presence of organic solvents of dextransucrase from Leuconostoc mesenteroides NRRL B-512F immobilized in calcium-alginate beads (1998), Prog. Biotechnol., 15, 535-540.
[Park 2001] Park, M.R.; Ryu, H.J.; Kim, D.; Choe, J.Y.; Robyt, J.F. Characterization of Leuconostoc mesenteroides B-742CB dextransucrase expressed in Escherichia coli (2001), J. Microbiol. Biotechnol., 11, 628-635.
[Chellapandian 1998] Chellapandian, M.; Larios, C.; Sanchez-Gonzalez, M.; Lopez-Munguia, A. Production and properties of a dextransucrase from Leuconostoc mesenteroides IBT-PQ isolated from 'pulque', a traditional Aztec alcoholic beverage (1998), J. Ind. Microbiol. Biotechnol., 21, 51-56.
[Monchois 1997] Monchois, V.; Remaud-Simeon, M.; Russell, R.R.B.; Monsan, P.; Willemot, R.M. Characterization of Leuconostoc mesenteroides NRRL B-512F dextransucrase (DSRS) and identification of amino-acid residues playing a key role in enzyme activity (1997), Appl. Microbiol. Biotechnol., 48, 465-472.
[Goyal 1998] Goyal, A.; Katiyar, S.S. Studies on the inactivation of Leuconostoc mesenteroides NRRL B-512F dextransucrase by o-phthalaldehyde: evidence for the presence of an essential lysine residue at the active site (1998), J. Enzyme Inhib., 13, 147-160.
[Kitaoka 1999] Kitaoka, M.; Robyt, J.F. Mechanism of the action of Leuconostoc mesenteroides B-512FMC dextransucrase: kinetics of the transfer of D-glucose to maltose and the effects of enzyme and substrate concentrations (1999), Carbohydr. Res., 320, 183-191.
[Gomez de Segura 2004] Gomez de Segura, A.; Alcalde, M.; Yates, M.; Rojas-Cervantes, M.L.; Lopez-Cortes, N.; Ballesteros, A.; Plou, F.J. Immobilization of dextransucrase from Leuconostoc mesenteroides NRRL B-512F on Eupergit C supports (2004), Biotechnol. Prog., 20, 1414-1420.
[Kim 2003] Kim, D.; Robyt, J.F.; Lee, S.Y.; Lee, J.H.; Kim, Y.M. Dextran molecular size and degree of branching as a function of sucrose concentration, pH, and temperature of reaction of Leuconostoc mesenteroides B-512FMCM dextransucrase (2003), Carbohydr. Res., 338, 1183-1189.
[Yoon 2004] Yoon, S.H.; Bruce Fulton, D.; Robyt, J.F. Enzymatic synthesis of two salicin analogues by reaction of salicyl alcohol with Bacillus macerans cyclomaltodextrin glucanyltransferase and Leuconostoc mesenteroides B-742CB dextransucrase (2004), Carbohydr. Res., 339, 1517-1529.
[Richard 2005] Richard, G.; Yu, S.; Monsan, P.; Remaud-Simeon, M.; Morel, S. A novel family of glucosyl 1,5-anhydro-D-fructose derivatives synthesised by transglucosylation with dextransucrase from Leuconostoc mesenteroides NRRL B-512F (2005), Carbohydr. Res., 340, 395-401.
[Goulas 2004] Goulas, A.K.; Fisher, D.A.; Grimble, G.K.; Grandison, A.S.; Rastall, R.A. Synthesis of isomaltooligosaccharides and oligodextrans by the combined use of dextransucrase and dextranase (2004), Enzyme Microb. Technol., 35, 327-338.
[Funane 2005] Funane, K.; Ishii, T.; Ono, H.; Kobayashi, M. Changes in linkage pattern of glucan products induced by substitution of Lys residues in the dextransucrase (2005), FEBS Lett., 579, 4739-4745.
[Fabre 2005] Fabre, E.; Bozonnet, S.; Arcache, A.; Willemot, R.M.; Vignon, M.; Monsan, P.; Remaud-Simeon, M. Role of the two catalytic domains of DSR-E dextransucrase and their involvement in the formation of highly alpha-1,2 branched dextran (2005), J. Bacteriol., 187, 296-303.
[Berensmeier 2004] Berensmeier, S.; Ergezinger, M.; Bohnet, M.; Buchholz, K. Design of immobilised dextransucrase for fluidised bed application (2004), J. Biotechnol., 114, 255-267.
[Ryu 2004] Ryu, H.J.; Kim, D.; Seo, E.S.; Kang, H.K.; Lee, J.H.; Yoon, S.H.; Cho, J.Y.; Robyt, J.F.; Kim, D.W.; Chang, S.S.; Kim, S.H.; Kimura, A. Identification of amino-acids residues for key role in dextransucrase activity of Leuconostoc mesenteroides B-742CB (2004), J. Microbiol. Biotechnol., 14, 1075-1080.
[Kang 2003] Kang, H.K.; Seo, E.S.; Robyt, J.F.; Kim, D. Directed evolution of a dextransucrase for increased constitutive activity and the synthesis of a highly branched dextran (2003), J. Mol. Catal. B, 26, 167-176.
[Argueello-Morales 2005] Argueello-Morales, M.; Sanchez-Gonzalez, M.; Canedo, M.; Quirasco, M.; Farres, A.; Lopez-Munguia, A. Proteolytic modification of Leuconostoc mesenteroides B-512F dextransucrase (2005), Antonie van Leeuwenhoek, 87, 131-141.
[Chagas 2007] Chagas, C.M.; Honorato, T.L.; Pinto, G.A.; Maia, G.A.; Rodrigues, S. Dextransucrase production using cashew apple juice as substrate: effect of phosphate and yeast extract addition (2007), Bioprocess Biosyst. Eng., 30, 207-215.
[Bertrand 2006] Bertrand, A.; Morel, S.; Lefoulon, F.; Rolland, Y.; Monsan, P.; Remaud-Simeon, M. Leuconostoc mesenteroides glucansucrase synthesis of flavonoid glucosides by acceptor reactions in aqueous-organic solvents (2006), Carbohydr. Res., 341, 855-863.
[Moulis 2006a] Moulis, C.; Arcache, A.; Escalier, P.C.; Rinaudo, M.; Monsan, P.; Remaud-Simeon, M.; Potocki-Veronese, G. High-level production and purification of a fully active recombinant dextransucrase from Leuconostoc mesenteroides NRRL B-512F (2006), FEMS Microbiol. Lett., 261, 203-210.
[Purama 2005] Purama, R.K.; Goyal, A. Dextransucrase production by Leuconostoc mesenteroides (2005), Indian J. Microbiol., 45, 89-101.
[Moulis 2006b] Moulis, C.; Joucla, G.; Harrison, D.; Fabre, E.; Potocki-Veronese, G.; Monsan, P.; Remaud-Simeon, M. Understanding the polymerization mechanism of glycoside-hydrolase family 70 glucansucrases (2006), J. Biol. Chem., 281, 31254-31267.
[de Segura 2006] de Segura, A.G.; Alcalde, M.; Bernabe, M.; Ballesteros, A.; Plou, F.J. Synthesis of methyl alpha-D-glucooligosaccharides by entrapped dextransucrase from Leuconostoc mesenteroides B-1299 (2006), J. Biotechnol., 124, 439-445.
[Naessens 2005] Naessens, M.; Cerdobbel, A.; Soetaert, W.; Vandamme, E.J. Leuconostoc dextransucrase and dextran: Production, properties and applications (2005), J. Chem. Technol. Biotechnol., 80, 845-860.
[Goyal 2007] Goyal, A.; Tyagi, D.P.; Katiyar, S.S. Identification of a single and non-essential cysteine residue in dextransucrase of Leuconostoc mesenteroides NRRL B-512F (2007), J. Enzyme Inhib. Med. Chem., 22, 111-113.
[Nigam 2006] Nigam, M.; Goyal, A.; Katiyar, S.S. High yield purification of dextransucrase from Leuconostoc mesenteroides NRRL B-512F by phase partitioning (2006), J. Food Biochem., 30, 12-20.
[Contiero 2006] Contiero, J.; Cortezi, M.; Marconato, J.C.; Franchetti, S.M.; Monti, R. Dextran synthesis by dextransucrase Leuconostoc mesenteroides FT 045 B (2006), Res. J. Biotechnol., 1, 22-27.
[Erhardt 2008a] Erhardt, F.A.; Kuegler, J.; Chakravarthula, R.R.; Joerdening, H.J. Co-Immobilization of dextransucrase and dextranase for the facilitated synthesis of isomalto-oligosaccharides: Preparation, characterization and modeling (2008), Biotechnol. Bioeng., 100, 673-683.
[Malten 2005] Malten, M.; Hollmann, R.; Deckwer, W.D.; Jahn, D. Production and secretion of recombinant Leuconostoc mesenteroides dextransucrase DsrS in Bacillus megaterium (2005), Biotechnol. Bioeng., 89, 206-218.
[Wang 2006] Wang, W.; Hollmann, R.; Deckwer, W.D. Comparative proteomic analysis of high cell density cultivations with two recombinant Bacillus megaterium strains for the production of a heterologous dextransucrase (2006), Proteome Sci., 4, 19.
[Kim 2008] Kim, M.; Day, D.F. Optimization of oligosaccharide synthesis from cellobiose by dextransucrase (2008), Appl. Biochem. Biotechnol., 148, 189-198.
[Moulis 2008] Moulis, C.; Medina, G.V.; Suwannarangsee, S.; Monsan, P.; Remaud-Simeon, M.; Potocki-Veronese, G. One-step synthesis of isomalto-oligosaccharide syrups and dextrans of controlled size using engineered dextransucrase (2008), Biocatal. Biotransform., 26, 141-151.
[Purama 2008a] Purama, R.K.; Goyal, A. Identification, effective purification and functional characterization of dextransucrase from Leuconostoc mesenteroides NRRL B-640 (2008), Biores. Technol., 99, 3635-3642.
[Purama 2008b] Purama, R.K.; Goyal, A. Screening and optimization of nutritional factors for higher dextransucrase production by Leuconostoc mesenteroides NRRL B-640 using statistical approach (2008), Biores. Technol., 99, 7108-7114.
[Nam 2008] Nam, S.H.; Ko, E.A.; Jang, S.S.; Kim, d.o..W.; Kim, S.Y.; Hwang, D.S.; Kim, D. Maximization of dextransucrase activity expressed in E. coli by mutation and its functional characterization (2008), Biotechnol. Lett., 30, 135-143.
[Zhang 2008] Zhang, H.; Hu, Y.; Zhu, C.; Zhu, B.; Wang, Y. Cloning, sequencing and expression of a dextransucrase gene (dexYG) from Leuconostoc mesenteroides (2008), Biotechnol. Lett., 30, 1441-1446.
[Seto 2008] Seto, H.; Kawakita, H.; Ohto, K.; Harada, H.; Inoue, K. Novel carbonyl-group-containing dextran synthesis by pyranose-2-oxidase and dextransucrase (2008), Carbohydr. Res., 343, 2417-2421.
[Suwannarangsee 2007] Suwannarangsee, S.; Moulis, C.; Potocki-Veronese, G.; Monsan, P.; Remaud-Simeon, M.; Chulalaksananukul, W. Search for a dextransucrase minimal motif involved in dextran binding (2007), FEBS Lett., 581, 4675-4680.
[Majumder 2007] Majumder, A.; Purama, R.K.; Goyal, A. An overview of purification methods of glycoside hydrolase family 70 dextransucrase (2007), Indian J. Microbiol., 47, 197-206.
[Eom 2007] Eom, H.J.; Seo, D.M.; Han, N.S. Selection of psychrotrophic Leuconostoc spp. producing highly active dextransucrase from lactate fermented vegetables (2007), Int. J. Food Microbiol., 117, 61-67.
[Ul Qader 2007] Ul Qader, S.A.; Aman, A.; Syed, N.; Bano, S.; Azhar, A. Characterization of dextransucrase immobilized on calcium alginate beads from Leuconostoc mesenteroides PCSIR-4 (2007), Ital. J. Biochem., 56, 158-162.
[Iliev 2008] Iliev, I.; Vassileva, T.; Ignatova, C.; Ivanova, I.; Haertle, T.; Monsan, P.; Chobert, J.M. Gluco-oligosaccharides synthesized by glucosyltransferases from constitutive mutants of Leuconostoc mesenteroides strain Lm 28 (2008), J. Appl. Microbiol., 104, 243-250.
[Yalin 2008] Yalin, Y.; Jin, L.; Jianhua, W.; Da, T.; Zigang, T. Expression and characterization of dextransucrase gene dsrX from Leuconostoc mesenteroides in Escherichia coli (2008), J. Biotechnol., 133, 505-512.
[Kang 2008] Kang, H.K.; Kim, Y.M.; Kim, D.M. Functional, genetic, and bioinformatic characterization of dextransucrase (DSRBCB4) gene in Leuconostoc mesenteroides B-1299CB4 (2008), J. Microbiol. Biotechnol., 18, 1050-1058.
[Lee 2008] Lee, M.S.; Cho, S.K.; Eom, H.J.; Kim, S.Y.; Kim, T.J.; Han, N.S. Optimized substrate concentrations for production of long-chain isomaltooligosaccharides using dextransucrase of Leuconostoc mesenteroides B-512F (2008), J. Microbiol. Biotechnol., 18, 1141-1145.
[Olvera 2007] Olvera, C.; Fernandez-Vazquez, J.L.; Ledezma-Candanoza, L.; Lopez-Munguia, A. Role of the C-terminal region of dextransucrase from Leuconostoc mesenteroides IBT-PQ in cell anchoring (2007), Microbiology, 153, 3994-4002.
[Zhang 2009a] Zhang, H.; Wang, Y.; Hu, X.; Zhu, H.; Wei, Z. Effect of different culture conditions for dextransucrase production in Escherichia coli using lactose as inducer (2009), Afr. J. Biotechnol., 8, 1577-1582.
[Kim 2009a] Kim, Y.M.; Kim, B.H.; Ahn, J.S.; Kim, G.E.; Jin, S.D.; Nguyen, T.H.; Kim, D. Enzymatic synthesis of alkyl glucosides using Leuconostoc mesenteroides dextransucrase (2009), Biotechnol. Lett., 31, 1433-1438.
[Robyt 2008] Robyt, J.F.; Yoon, S.H.; Mukerjea, R. Dextransucrase and the mechanism for dextran biosynthesis (2008), Carbohydr. Res., 343, 3039-3048.
[Kim 2009b] Kim, Y.; Seo, M.; Kang, H.; Atsuo, K.; Kim, D. Construction of a fusion enzyme of dextransucrase and dextranase: application for one-step synthesis of isomalto-oligosaccharides (2009), Enzyme Microb. Technol., 44, 159-164.
[Nam 2009] Nam, S.; Moon, Y.; Kang, J.; Kim, Y.; Robyt, J.; Kim, D. Synthesis, structural analysis and application of novel acarbose-fructoside using levansucrase (2009), Enzyme Microb. Technol., 45, 247-252.
[Seo 2009] Seo, E.; Kang, J.; Lee, J.; Kim, G.; Kim, G.; Kim, D. Synthesis and characterization of hydroquinone glucoside using Leuconostoc mesenteroides dextransucrase (2009), Enzyme Microb. Technol., 45, 355-360.
[Honorato 2009] Honorato, T.; Rodrigues, S. Dextransucrase stability in cashew apple juice (2009), Food Bioproc. Technol., 3, 105-110.
[Qader 2008] Qader, S.; Aman, A.; Bano, S.; Syed, N.; Azhar, A. Role of calcium ions and temperature on dextransucrase production (2008), Indian J. Biotechnol., 7, 404-406.
[Zhang 2009b] Zhang, H.; Mao, X.; Wang, Y.; Hu, X. Optimization of culture conditions for high-level expression of dextransucrase in Escherichia coli (2009), J. Food Agric. Environ., 7, 75-78.
[Purama 2009] Purama, R.; Goyal, A. Optimization of conditions of Leuconostoc mesenteroides NRRL B-640 for production of a dextransucrase and its assay (2009), J. Food Biochem., 33, 218-231.
[Ryu 2010] Ryu, H.; Jin, X.; Lee, J.; Woo, H.; Kim, Y.; Kim, G.; Seo, E.; Kang, H.; Kim, J.; Cho, D.; Kimura, A.; Kim, D. Optimal expression and characterization of a fusion enzyme having dextransucrase and dextranase activities (2010), Enzyme Microb. Technol., 47, 212-215.
[Vettori 2012] Vettori, M.; Franchetti, S.; Contiero, J. Structural characterization of a new dextran with a low degree of branching produced by Leuconostoc mesenteroides FT045B dextransucrase (2012), Carbohydr. Polym., 88, 1440-1444.
[Siddiqui 2013] Siddiqui, N.N.; Aman, A.; Qader, S.A. Mutational analysis and characterization of dextran synthesizing enzyme from wild and mutant strain of Leuconostoc mesenteroides (2013), Carbohydr. Polym., 91, 209-216.
[Purama 2010] Purama, R.K.; Agrawal, M.; Goyal, A. Stabilization of dextransucrase from Leuconostoc mesenteroides NRRL B-640 (2010), Indian J. Microbiol., 50 Suppl 1, 57-61.
[Nihira 2011] Nihira, T.; Mori, T.; Asakura, M.; Okahata, Y. Kinetic studies of dextransucrase enzyme reactions on a substrate- or enzyme-immobilized 27 MHz quartz crystal microbalance (2011), Langmuir, 27, 2107-2111.
[Kang 2013] Kang, H.K.; Ko, E.A.; Kim, J.H.; Kim, D. Molecular cloning and characterization of active truncated dextransucrase from Leuconostoc mesenteroides B-1299CB4 (2013), Bioprocess Biosyst. Eng., 36, 857-865.
[Diez-Municio 2012] Diez-Municio, M.; Herrero, M.; Jimeno, M.L.; Olano, A.; Moreno, F.J. Efficient synthesis and characterization of lactulosucrose by Leuconostoc mesenteroides B?512F dextransucrase (2012), J. Agric. Food Chem., 60, 10564-10571.
[Zhang 2013] Zhang, H.; Gan, W.; Zhang, Y.; Hu, X. Synthesis of isomalto-oligosaccharides by using recombinant dextransucrase and Hypocrea lixii dextranase (2013), J. Chem. Pharm. Res., 5, 49-57.
[Irague 2013] Irague, R.; Tarquis, L.; Andre, I.; Moulis, C.; Morel, S.; Monsan, P.; Potocki-Veronese, G.; Remaud-Simeon, M. Combinatorial engineering of dextransucrase specificity (2013), PLoS ONE, 8, e77837.
[Ghai 2015] Ghai, K.; Batta, S.; Kocher, G.; Gupta, A. Production, partial purification and kinetic characterization of dextransucrase from Leuconostoc mesenteroides in relation to dextran problem in sugarcane (2015), Sugar Tech., 17, 162-172.
[Florez Guzman 2018] Florez Guzman, G.Y.; Hurtado, G.B.; Ospina, S.A. New dextransucrase purification process of the enzyme produced by Leuconostoc mesenteroides IBUN 91.2.98 based on binding product and dextranase hydrolysis (2018), J. Biotechnol., 265, 8-14 .
[Son 2020] Son, G.; Nguyen, T.T.H.; Park, B.; Kwak, S.; Jin, J.; Kim, Y.M.; Moon, Y.H.; Park, S.; Kim, S.B.; Kim, D. Synthesis and characterization of stevioside having low degree polymerized glucosides using dextransucrase and dextranase (2020), Enzyme Microb. Technol., 132, 109412 .
[Wang 2017] Wang, C.; Zhang, H.B.; Li, M.Q.; Hu, X.Q.; Li, Y. Functional analysis of truncated and site-directed mutagenesis dextransucrases to produce different type dextrans (2017), Enzyme Microb. Technol., 102, 26-34 .
[Nam 2017a] Nam, S.H.; Ko, J.A.; Jun, W.; Wee, Y.J.; Walsh, M.K.; Yang, K.Y.; Choi, J.H.; Eun, J.B.; Choi, J.; Kim, Y.M.; Han, S.; Nguyen, T.T.H.; Kim, D. Enzymatic synthesis of chlorogenic acid glucoside using dextransucrase and its physical and functional properties (2017), Enzyme Microb. Technol., 107, 15-21 .
[Li 2017] Li, Q.P.; Wang, C.; Zhang, H.B.; Hu, X.Q.; Li, R.H.; Hua, J.H. Designing of a novel dextransucrase efficient in synthesizing oligosaccharides (2017), Int. J. Biol. Macromol., 95, 696-703 .
[Nam 2017b] Nam, S.H.; Kim, Y.M.; Walsh, M.K.; Wee, Y.J.; Yang, K.Y.; Ko, J.A.; Han, S.; Thanh Hanh Nguyen, T.; Kim, J.Y.; Kim, D. Synthesis and functional characterization of caffeic acid glucoside using Leuconostoc mesenteroides dextransucrase (2017), J. Agric. Food Chem., 65, 2743-2750 .
[Lan 2020] Lan, W.; Chen, S. Chemical kinetics, thermodynamics and inactivation kinetics of dextransucrase activity by ultrasound treatment (2020), React. Kinet. Mech. Catal., 129, 843-864 .